# Prostaglandin-H2 D-isomerase (gene PTGDS, UniProt P41222, HMDBP01576, locus 9q34.2-q34.3); also called Beta-trace protein, Cerebrin-28, Glutathione-independent PGD synthase, Lipocalin-type prostaglandin-D synthase, PGD2 synthase, PGDS, PGDS2, Prostaglandin-D2 synthase

Organism: Homo sapiens
Type: enzyme
EC: 5.3.99.2
Location: Cytoplasm; perinuclear region; Secreted; Golgi apparatus; Nucleus membrane; Rough endoplasmic reticulum
General function: Involved in binding
Specific function: Catalyzes the conversion of PGH2 to PGD2, a prostaglandin involved in smooth muscle contraction/relaxation and a potent inhibitor of platelet aggregation. Involved in a variety of CNS functions, such as sedation, NREM sleep and PGE2-induced allodynia, and may have an anti-apoptotic role in oligodendrocytes. Binds small non-substrate lipophilic molecules, including biliverdin, bilirubin, retinal, retinoic acid and thyroid hormone, and may act as a scavenger for harmful hydrophopic molecules and as a secretory retinoid and thyroid hormone transporter. Possibly involved in development and maintenance of the blood-brain, blood-retina, blood-aqueous humor and blood-testis barrier. It is likely to play important roles in both maturation and maintenance of the central nervous system and male reproductive system.
Domains: Lipocalin (PF00061)

## Reactions
(5Z,13E,15S)-9-alpha,11-alpha-epidioxy-15-hydroxyprosta-5,13-dienoate = (5Z,13E,15S)-9-alpha,15-dihydroxy-11-oxoprosta-5,13-dienoate (experimental data)
Prostaglandin H2 = Prostaglandin D2 (experimental data; R02266)

## Pathways
Acetaminophen  Action Pathway (SMP00710); Acetylsalicylic Acid Action Pathway (SMP00083); Antipyrine Action Pathway (SMP00692); Antrafenine Action Pathway (SMP00693); Arachidonic acid metabolism (map00590); Arachidonic Acid Metabolism (SMP00075); Bromfenac Action Pathway (SMP00102); Carprofen Action Pathway (SMP00694); Celecoxib Action Pathway (SMP00096); Diclofenac Action Pathway (SMP00093); Diflunisal Action Pathway (SMP00289); Etodolac Action Pathway (SMP00084); Etoricoxib Action Pathway (SMP00695); Fenoprofen Action Pathway (SMP00696); Flurbiprofen Action Pathway (SMP00697); Ibuprofen Action Pathway (SMP00086); Indomethacin Action Pathway (SMP00104); Ketoprofen Action Pathway (SMP00085); Ketorolac Action Pathway (SMP00098); Leukotriene C4 Synthesis Deficiency (SMP00353); Lornoxicam Action Pathway (SMP00700); Lumiracoxib Action Pathway (SMP00699); Magnesium salicylate Action Pathway (SMP00698); Mefenamic Acid Action Pathway (SMP00109); Meloxicam Action Pathway (SMP00106); Nabumetone Action Pathway (SMP00114); Naproxen Action Pathway (SMP00120); Nepafenac Action Pathway (SMP00702); Oxaprozin Action Pathway (SMP00113); Phenylbutazone Action Pathway (SMP00701); Piroxicam Action Pathway (SMP00077); Rofecoxib Action Pathway (SMP00087); Salicylate-sodium Action Pathway (SMP00708); Salicylic Acid Action Pathway (SMP00709); Salsalate Action Pathway (SMP00707); Sulindac Action Pathway (SMP00094); Suprofen Action Pathway (SMP00101); Tenoxicam Action Pathway (SMP00706); Tiaprofenic Acid Action Pathway (SMP00705); Tolmetin Action Pathway (SMP00704); Trisalicylate-choline Action Pathway (SMP00703); Valdecoxib Action Pathway (SMP00116)

## Associated metabolites
Prostaglandin H2; Prostaglandin D2

## Gene Ontology
Biological process: response to glucocorticoid stimulus; regulation of circadian sleep/wake cycle, sleep; prostaglandin biosynthetic process
Cellular component: Golgi apparatus; extracellular space; perinuclear region of cytoplasm; rough endoplasmic reticulum; nuclear membrane
Function: binding; transporter activity
Molecular function: prostaglandin-D synthase activity; transporter activity; retinoid binding; fatty acid binding; small molecule binding
Process: metabolic process; primary metabolic process; lipid metabolic process; transport; establishment of localization

## References
PMID 19159218, PMID 14702039, PMID 15489334, PMID 15164053, PMID 16335952, PMID 16303743, PMID 19838169, PMID 1902577, PMID 1385416, PMID 8336134, PMID 7692978, PMID 7689714, PMID 1726844, PMID 9475419, PMID 9844724, PMID 8336140, PMID 8674187, PMID 8599604, PMID 9065498, PMID 8761996, PMID 9405674, PMID 10462696, PMID 11882588, PMID 9162076, PMID 11669522, PMID 11287775